Organism: not recorded
Cofactors: 2 Fe2+

Reactions catalysed
CDP + thioredoxin disulfide + Water => dCDP + thioredoxin
Uridine 5'-diphosphate + Thioredoxin disulfide + Water => dUDP + Thioredoxin

Enzyme or complex: Ribonucleoside-diphosphate reductase large subunit (Ribonucleotide reductase regulatory subunit M2, RRM2, UniProt E1BI58)